Curated chemical-gene interactions, Comparative Toxicogenomics Database
Organism: Rattus norvegicus

Interactions in context:
- the compound inhibits the reaction [Trinitrobenzenesulfonic Acid results in increased expression of IL6 mRNA] (PMID 21070844)
- the compound inhibits the reaction [Trinitrobenzenesulfonic Acid results in increased activity of MPO protein] (PMID 21070844)
- the compound inhibits the reaction [Trinitrobenzenesulfonic Acid results in increased expression of RELA mRNA] (PMID 21070844)
- the compound inhibits the reaction [Trinitrobenzenesulfonic Acid results in increased expression of RELA protein] (PMID 21070844)
- the compound inhibits the reaction [Trinitrobenzenesulfonic Acid results in increased expression of TNF mRNA] (PMID 21070844)

Effects on cell and tissue processes:
- the compound inhibits the reaction [Trinitrobenzenesulfonic Acid results in increased nitric oxide biosynthetic process], in Colon (PMID 21070844)

Compound: Iridoid Glycosides (MeSH D057889)
